AMY2 receptor
Class: G protein-coupled receptor
Family: Calcitonin receptors
Subunits: RAMP2|CT receptor

Ligands:
- Endogenous: calcitonin [CALCA] (agonist, full agonist; pEC50 11.4; human; PMID 11033437)
- Endogenous: α-CGRP [CALCA] (agonist, full agonist; pEC50 6.2-9.7; human; PMID 15692146, 14722252, 12565884)
- Endogenous: adrenomedullin [ADM] (agonist, full agonist; pEC50 9.2; human; PMID 12565884)
- Endogenous: adrenomedullin 2/intermedin [ADM2] (agonist, full agonist; pEC50 6.0; human; PMID 21658025)
- Endogenous: amylin [IAPP] (agonist, full agonist; pEC50 8.3-9.1; human; PMID 24169554)
- Approved drug: pramlintide (agonist; pEC50 8.6-8.9; human; PMID 24169554)
- Tyr0α-CGRP (human) (agonist, full agonist; pEC50 8.3; human; PMID 14722252)
- [125I]amylin (agonist, full agonist; pKd 9.0-10.0; human)
- amylin [Iapp|Iapp] (agonist, full agonist; pEC50 8.5-9.9; human; PMID 14722252, 11033437, 24169554)

Rank order of potency: Poorly defined (Human)
Rank order of potency: Poorly defined (Mouse)
Rank order of potency: Poorly defined (Rat)